Exchange and demand reactions in Actinobacillus succinogenes
Subsystem of Pereira2018 - Genome-scale metabolic model for Actinobacillus succinogenes 130Z (BioModels MODEL1804130001), a genome-scale metabolic model of Actinobacillus succinogenes. It holds 127 reactions.

Boundary reactions, extracellular space, leaves the system: L-Arginine; D-Xylose; beta-Alanine; Sodium; Heme; Lactose; myo-Inositol; D-Galactarate; 5'-Methylthioadenosine; Spermidine; Maltose; L-Tyrosine; Thiamin monophosphate; Carbonic acid; meso-2,6-Diaminoheptanedioate; D-Galactose; Adenine; Glycolaldehyde; Acetate; Succinate; L-Aspartate; e-; L-Valine; Formate; 5'-Deoxyadenosine; L-Cystathionine; Cellobiose; Adenosine; L-2,4-Diaminobutanoate; Hypoxanthine; L-Histidine; Sucrose; Oxaloacetate; Guanine; (S)-Malate; L-Threonine; D-Mannose; Inosine; Cytosine; Xanthine; Carbamoyl phosphate; 2-Oxoglutarate; Hexadecanoic acid; Glycine; Thymine; L-Alanine; D-Mannitol; Guanosine; L-Glutamine; 5-Dehydro-D-gluconate; L-Serine; Uracil; Glycerone; Thiosulfuric acid; (R)-Lactate; Thiamin diphosphate; L-Arabinose; D-Fructose; L-Lysine; L-Proline; L-Phenylalanine; L-Idonate; D-Galacturonate; Thymidine; Glycerol; Cytidine; D-Glucarate; L-Asparagine; Ascorbate; Citrate; S-Adenosyl-L-homocysteine; (4R,5S)-4,5,6-Trihydroxy-2,3-dioxohexanoate; D-Gluconic acid; Putrescine; L-Tryptophan; Tetradecanoic acid; D-Glutamate; Xanthosine; Deoxyguanosine; UDP-glucose; D-Sorbitol; Hydrogen peroxide; 4-Aminobutanoate; L-Leucine; D-Ribose; D-Glycerate; Fumarate; L-Isoleucine.

Boundary reactions, extracellular space, both ways: Oxygen; Calcium; Pantothenate; L-Cysteine; [2Fe-2S] iron-sulfur cluster; Potassium; H+; Magnesium; Biotin; Glutathione; Sulfate; NH4+; Copper; Pyridoxine; Thiamin; Heme O C49H56FeN4O5; Fe2+; Fe3+; Manganese; CO2; Adenosylcobalamin; L-Methionine; Water; Nitrite; D-Glucose; Zinc; L-Glutamate; Molybdate; Chloride; Nicotinate; [4Fe-4S] iron-sulfur cluster; Co2+; Nickel; Orthophosphate.

Boundary reactions, extracellular space, enters the system: Nitrate; Pyridoxal phosphate; Hydrogen.

Boundary reactions, cytosol, leaves the system: BIOMASS; Ethanol.